Complex: C3G-Crkl-Shp2-Gab2-TrkA complex
Species: Rattus norvegicus
Database: CORUM
Description: After NGF treatment of the cell, C3G remains tyrosine-phosphorylated and the C3G-CrkL-Shp2 complex becomes stably associated with Gab2 and TrkA. Since Cbl from rat was not available in the UniProt database at the time of annotation, the orthologous protein from mouse was used.
Functions: transmembrane receptor protein tyrosine kinase signaling pathway
Cell line: PC12 cells
Purification: anti bait coimmunoprecipitation
Reference: PMID 11466412

Subunits (5):
- Ntrk1 (neurotrophic receptor tyrosine kinase 1): High affinity nerve growth factor receptor
- Crkl (CRK like proto-oncogene, adaptor protein): Crk-like protein
- Rapgef1 (Rap guanine nucleotide exchange factor 1): C3G protein
- Gab2 (GRB2-associated binding protein 2): GRB2-associated-binding protein 2 
- Ptpn11 (protein tyrosine phosphatase, non-receptor type 11): Tyrosine-protein phosphatase non-receptor type 11
